Muc4 (MGI:MGI:2153525)
Organism: Mus musculus
Type: Gene Ontology causal activity model

Annotated activities:
- Muc4 acts causally upstream of or within hematopoietic progenitor cell differentiation [mutant phenotype: PMID 24029230]